Hyaluronic acid Drug Metabolism (SMP0130655)

Organism: Homo sapiens
Category: Metabolite Pathway / Metabolic

Summary
Hyaluronic acid is a drug that is not metabolized by the human body as determined by current research and biotransformer analysis. Hyaluronic acid passes through the liver and is then excreted from the body mainly through the kidney.

Proteins
Solute carrier organic anion transporter family member 1B1 (SLCO1B1, Q9Y6L6)

Compounds and other labels in the diagram
Hyaluronic acid; Liver

References
PMID 29126136, PMID 10358072, PMID 10601278, PMID 10644574